A KEGG ortholog group

## Functional classification
KEGG Orthology (KO) > Brite Hierarchies > Protein families: genetic information processing > Chromosome and associated proteins
KEGG Orthology (KO) > Brite Hierarchies > Protein families: genetic information processing > DNA repair and recombination proteins
Chromosome and associated proteins > Eukaryotic type > Centrosome formation proteins > Spindle formation proteins
DNA repair and recombination proteins > Eukaryotic type > SSBR (single strand breaks repair) > NER (nucleotide excision repair) > Other NER factors

Name of this ortholog: coiled-coil domain-containing protein 117
KEGG ortholog K27967
Symbol: CCDC117

## Genes in model organisms
Homo sapiens (human): CCDC117
Mus musculus (house mouse): Ccdc117
Rattus norvegicus (rat): Ccdc117
Danio rerio (zebrafish): ccdc117

## References
Horton AJ et al. Nkx2-5 Second Heart Field Target Gene Ccdc117 Regulates DNA Metabolism and Proliferation. Sci Rep 9:1738 (2019) doi:10.1038/s41598-019-39078-5
